A compound

Properties
  Formula: C12H24O
  Exact mass: 184.1827
  Mol weight: 184.32

Classification
  Lipids > FA  Fatty acyls > FA06 Fatty aldehydes

Name of this compound: Dodecylaldehyde
KEGG compound C02278
Also called: Dodecyl aldehyde; Dodecanal; 1-Dodecanal; Lauraldehyde

Cross-references
  CAS: 112-54-9
  PubChem: 5336
  LIPIDMAPS: LMFA06000071
  KNApSAcK: C00030644
  NIKKAJI: J22.116C
